Left side:
- N-tetradecanoylglycine [N-myristoylglycinate]: CHEBI:86500; formula C16H30NO3, charge -1; SMILES CCCCCCCCCCCCCC(=O)NCC(=O)[O-]
- O2 [dioxygen]: CHEBI:15379; formula O2, charge 0; SMILES O=O
- 2 x L-ascorbate: CHEBI:38290; formula C6H7O6, charge -1; SMILES O=C1O[C@H]([C@@H](O)CO)C([O-])=C1O
Right side:
- N-tetradecanoyl-(2S)-hydroxyglycine [N-tetradecanoyl-(2S)-hydroxyglycinate]: CHEBI:142694; formula C16H30NO4, charge -1; SMILES CCCCCCCCCCCCCC(=O)N[C@@H](O)C(=O)[O-]
- H2O [water]: CHEBI:15377; formula H2O, charge 0; SMILES O
- 2 x monodehydro-L-ascorbate radical [monodehydro-L-ascorbate(1−)]: CHEBI:59513; formula C6H6O6, charge -1; SMILES [O]C1=C([O-])C(=O)O[C@@H]1[C@@H](O)CO
Reaction SMILES (left to right): CCCCCCCCCCCCCC(=O)NCC(=O)[O-].[H][C@]1([C@@H](O)CO)OC(=O)C(O)=C1[O-].[H][C@]1([C@@H](O)CO)OC(=O)C(O)=C1[O-].O=O>>CCCCCCCCCCCCCC(=O)N[C@@H](O)C(=O)[O-].[H][C@]1([C@@H](O)CO)OC(=O)C([O-])=C1[O].[H][C@]1([C@@H](O)CO)OC(=O)C([O-])=C1[O].[H]O[H]
Status: approved, chemically balanced.

Enzymes curated in Swiss-Prot (4 proteins, 4 organisms):
- Rattus norvegicus (Rat): Pam, Peptidylglycine alpha-amidating monooxygenase (P14925; experimental; PMID:10079066)
- Bos taurus (Bovine): PAM, Peptidyl-glycine alpha-amidating monooxygenase (P10731; by similarity)
- Homo sapiens (Human): PAM, Peptidyl-glycine alpha-amidating monooxygenase (P19021; by similarity)
- Mus musculus (Mouse): Pam, Peptidyl-glycine alpha-amidating monooxygenase (P97467; by similarity)

Literature: PMID:10079066

These participants make up RHEA:58544: N-tetradecanoylglycine + 2 L-ascorbate + O2 = N-tetradecanoyl-(2S)-hydroxyglycine + 2 monodehydro-L-ascorbate radical + H2O
Specific form of: an N-acylglycine + 2 L-ascorbate + O2 = an N-acyl-(2S)-hydroxyglycine + 2 monodehydro-L-ascorbate radical + H2O (RHEA:59296)
